Lipopolysaccharide biosynthesis

ModelSEED model template for Gram-negative bacteria, version 7. Each reaction is followed by the functional roles that bring it into a model.

H2O + Phosphoenolpyruvate + D-Arabinose5-phosphate => Phosphate + 3-Deoxy-D-manno-octulosonate8-phosphate (rxn02331; conditional)
  requires: 2-Keto-3-deoxy-D-manno-octulosonate-8-phosphate synthase (EC 2.5.1.55)
H2O + 3-Deoxy-D-manno-octulosonate8-phosphate => Phosphate + KDO (rxn02404; conditional)
  requires: 3-deoxy-D-manno-octulosonate 8-phosphate phosphatase (EC 3.1.3.45)
CTP + KDO => PPi + H+ + CMP-KDO (rxn02405; conditional)
  requires: 3-deoxy-manno-octulosonate cytidylyltransferase (EC 2.7.7.38)
CMP-KDO + Lipid IV(A) <=> CMP + H+ + KDO-lipid IV(A) (rxn03182; conditional)
  requires: Lipid IVA 3-deoxy-D-manno-octulosonic acid transferase (EC 2.4.99.12) [often with (EC 2.4.99.13) also] OR 3-deoxy-D-manno-octulosonic acid transferase (EC 2.4.99.12)(EC 2.4.99.13) OR 3-deoxy-D-manno-octulosonic acid transferase (EC 2.4.99.12)
CMP-KDO + KDO-lipid IV(A) <=> CMP + H+ + kdo2-lipid iva (rxn03439; conditional)
  requires: Lipid IVA 3-deoxy-D-manno-octulosonic acid transferase (EC 2.4.99.12) [often with (EC 2.4.99.13) also] OR 3-deoxy-D-manno-octulosonic acid transferase (EC 2.4.99.12)(EC 2.4.99.13) OR 3-deoxy-D-manno-octulosonic acid transferase (EC 2.4.99.12)
H2O + UDP-2,3-bis(3-hydroxytetradecanoyl)glucosamine => 2 H+ + UMP + Lipid X (rxn03130; conditional)
  requires: UDP-2,3-diacylglucosamine diphosphatase (EC 3.6.1.54) OR UDP-2,3-diacylglucosamine pyrophosphatase
UDP-2,3-bis(3-hydroxytetradecanoyl)glucosamine + Lipid X <=> UDP + Lipid A disaccharide (rxn03159; conditional)
  requires: Lipid-A-disaccharide synthase (EC 2.4.1.182)
ATP + Lipid A disaccharide => ADP + H+ + Lipid IV(A) (rxn03181; conditional)
  requires: Tetraacyldisaccharide 4'-kinase (EC 2.7.1.130)
Sedoheptulose7-phosphate <=> D-Glycero-D-manno-heptose7-phosphate (rxn03917; conditional)
  requires: D-sedoheptulose 7-phosphate isomerase (EC 5.3.1.28)
ATP + D-Glycero-D-manno-heptose7-phosphate => ADP + H+ + D-Glycero-D-manno-heptose1-7-bisphosphate (rxn03918; conditional)
  requires: D-glycero-beta-D-manno-heptose 7-phosphate kinase OR D-glycero-beta-D-manno-heptose 1-phosphate adenylyltransferase (EC 2.7.7.70) / D-glycero-beta-D-manno-heptose-7-phosphate kinase (EC 2.7.1.167) OR D-glycero-beta-D-manno-heptose 1-phosphate adenylyltransferase (EC 2.7.7.70) OR D-glycero-beta-D-manno-heptose-7-phosphate kinase (EC 2.7.1.167)
H2O + D-Glycero-D-manno-heptose1-7-bisphosphate => Phosphate + D-Glycero-D-manno-heptose1-phosphate (rxn03919; conditional)
  requires: D-glycero-D-manno-heptose 1,7-bisphosphate phosphatase (EC 3.1.1.-) OR D-glycero-beta-D-manno-heptose 1,7-bisphosphate 7-phosphatase (EC 3.1.3.82) OR D-glycero-alpha-D-manno-heptose 1,7-bisphosphate 7-phosphatase (EC 3.1.3.83)
ATP + D-Glycero-D-manno-heptose1-phosphate => PPi + ADP-D-glycero-D-manno-heptose (rxn03916; conditional)
  requires: D-glycero-beta-D-manno-heptose 7-phosphate kinase OR D-glycero-beta-D-manno-heptose 1-phosphate adenylyltransferase (EC 2.7.7.70) / D-glycero-beta-D-manno-heptose-7-phosphate kinase (EC 2.7.1.167) OR D-glycero-beta-D-manno-heptose 1-phosphate adenylyltransferase (EC 2.7.7.70) OR D-glycero-beta-D-manno-heptose-7-phosphate kinase (EC 2.7.1.167)
ADP-D-glycero-D-manno-heptose <=> ADP-L-glycero-D-manno-heptose (rxn03511; conditional)
  requires: ADP-L-glycero-D-manno-heptose-6-epimerase (EC 5.1.3.20)
UDP-3-O-(beta-hydroxymyristoyl)-D-glucosamine + HMA => UDP-2,3-bis(3-hydroxytetradecanoyl)glucosamine + ACP (rxn06723; conditional)
  requires: UDP-3-O-[3-hydroxymyristoyl] glucosamine N-acyltransferase (EC 2.3.1.191)
UDP-N-acetylglucosamine + H+ + HMA => UDP-3-O-(beta-hydroxymyristoyl)-N-acetylglucosamine + ACP (rxn06729; conditional)
  requires: Acyl carrier protein AND Acyl-[acyl-carrier-protein]--UDP-N-acetylglucosamine O-acyltransferase (EC 2.3.1.129)
H2O + UDP-3-O-(beta-hydroxymyristoyl)-N-acetylglucosamine <=> Acetate + UDP-3-O-(beta-hydroxymyristoyl)-D-glucosamine (rxn03146; conditional)
  requires: UDP-3-O-[3-hydroxymyristoyl] N-acetylglucosamine deacetylase (EC 3.5.1.108)
Lauroyl-KDO2-lipid IV(A) + Myristoyl-ACP => kdo2-lipid a + ACP (rxn06848; conditional)
  requires: Lipid A biosynthesis myristoyltransferase (EC 2.3.1.243)
kdo2-lipid iva + Dodecanoyl-ACP => Lauroyl-KDO2-lipid IV(A) + ACP (rxn06865; conditional)
  requires: Lipid A biosynthesis lauroyl acyltransferase (EC 2.3.1.-) OR Lipid A biosynthesis lauroyl acyltransferase (EC 2.3.1.241)
Sedoheptulose7-phosphate <=> D-glycero-alpha-D-manno-Heptose 7-phosphate (rxn16611; conditional)
  requires: D-sedoheptulose 7-phosphate isomerase (EC 5.3.1.28)
ATP + D-glycero-alpha-D-manno-Heptose 7-phosphate <=> ADP + H+ + D-glycero-alpha-D-manno-Heptose 1,7-bisphosphate (rxn16612; conditional)
  requires: D-glycero-alpha-D-manno-heptose-7-phosphate kinase (EC 2.7.1.168)
GTP + D-glycero-alpha-D-manno-Heptose 1-phosphate <=> PPi + GDP-D-glycero-alpha-D-manno-heptose (rxn16614; conditional)
  requires: D-glycero-alpha-D-manno-heptose 1-phosphate guanylyltransferase (EC 2.7.7.71)
ATP + KDO-lipid IV(A) <=> ADP + H+ + 4-O-Phospho-alpha-Kdo-(2->6)-lipid IVA (rxn16609; conditional)
  requires: 3-deoxy-D-manno-octulosonic acid kinase (EC 2.7.1.166)